TBP (TATA-box binding protein)
Homo sapiens, TRRUST v2

Content: regulatory links found by sentence-based text mining and checked by hand

Activated targets (2):
- FOS (Fos proto-oncogene, AP-1 transcription factor subunit): PMID 15767669
- LIN28B (lin-28 RNA binding posttranscriptional regulator B): PMID 23494474

Repressed targets (4):
- BCL2 (BCL2 apoptosis regulator): PMID 11313951
- FUS (FUS DNA/RNA binding protein): PMID 19841068
- IL6 (interleukin 6): PMID 9209275
- NF1 (neurofibromin 1): PMID 15767669

Targets, direction not stated (9):
- APP (amyloid beta precursor protein): PMID 8015372
- BDKRB1 (bradykinin receptor B1): PMID 15705059
- CCNB1 (cyclin B1): PMID 17098936
- CDKN1A (cyclin dependent kinase inhibitor 1A): PMID 17996705
- CRP (C-reactive protein): PMID 18684932
- E2F1 (E2F transcription factor 1): PMID 9400991
- IGFBP4 (insulin like growth factor binding protein 4): PMID 11058964
- MYC (MYC proto-oncogene, bHLH transcription factor): PMID 7880838, 9797456
- PPBP (pro-platelet basic protein): PMID 7958954
